ganglioside GM2 (d18:1(4E)/18:0) (cpd41016) in ModelSEED biochemistry

formula C67H120N3O26, charge -1; SMILES CCCCCCCCCCCCC/C=C/[C@@H](O)[C@H](CO[C@@H]1O[C@H](CO)[C@@H](O[C@@H]2O[C@H](CO)[C@H](O[C@@H]3O[C@H](CO)[C@H](O)[C@H](O)[C@H]3NC(C)=O)[C@H](O[C@]3(C(=O)[O-])C[C@H](O)[C@@H](NC(C)=O)[C@H]([C@H](O)[C@H](O)CO)O3)[C@H]2O)[C@H](O)[C@H]1O)NC(=O)CCCCCCCCCCCCCCCCC; InChIKey GIVLTTJNORAZON-HDBOBKCLSA-M

Synonyms: (2S,3R,4E)-3-hydroxy-2-(stearoylamino)octadec-4-en-1-yl 2-acetamido-2-deoxy-beta-D-galactopyranosyl-(1->4)-[(6R)-5-acetamido-3,5-dideoxy-6-[(1R,2R)-1,2,3-trihydroxypropyl]-beta-L-threo-hex-2-ulopyranonosyl-(2->3)]-beta-D-galactopyranosyl-(1->4)-beta-D-glucopyranoside; N-acetyl-beta-D-galactosaminyl-(1->4)-[alpha-N-acetylneuraminosyl-(2->3)]-beta-D-galactosyl-(1->4)-beta-D-glucosyl-(1<->1')-N-octadecanoylsphingosine; N-acetyl-beta-D-galactosaminyl-(1->4)-[alpha-N-acetylneuraminosyl-(2->3)]-beta-D-galactosyl-(1->4)-beta-D-glucosyl-(1<->1')-N-stearoylsphingosine(1-)

ChEBI 78485

Formed in:
- CMP-N-acetylneuraminate + ganglioside GA2 (d18:1(4E)/18:0) <=> CMP + H+ + ganglioside GM2 (d18:1(4E)/18:0) (rxn51439)
- H2O + ganglioside GM1 (d18:1(4E)/18:0) <=> Galactose + ganglioside GM2 (d18:1(4E)/18:0) (rxn52543)
Consumed in:
- H2O + ganglioside GM2 (d18:1(4E)/18:0) => Neu5Ac + ganglioside GA2 (d18:1(4E)/18:0) (rxn52530)